antitoxin VapB26
KEGG ortholog K28283
Symbol: vapB26
